acetohydroxy acid isomeroreductase (Ketol-acid reductoisomerase (NADP(+)), ilvC, UniProt B7V1A6)

Organism: Pseudomonas aeruginosa LESB58
EC: 1.1.1.86
Copies in the complex: 4

Function
Involved in the biosynthesis of branched-chain amino acids (BCAA). Catalyzes an alkyl-migration followed by a ketol-acid reduction of (S)-2-acetolactate (S2AL) to yield (R)-2,3-dihydroxy-isovalerate. In the isomerase reaction, S2AL is rearranged via a Mg-dependent methyl migration to produce 3-hydroxy-3-methyl-2-ketobutyrate (HMKB). In the reductase reaction, this 2-ketoacid undergoes a metal-dependent reduction by NADPH to yield (R)-2,3-dihydroxy-isovalerate.

Reactions catalysed
(S)-2-Acetolactate + Hydrogen Ion + NADPH => NADP + (R)-2,3-Dihydroxy-isovalerate
(S)-2-Aceto-2-hydroxybutanoic acid + NADPH + Hydrogen Ion => NADP + (R) 2,3-Dihydroxy-3-methylvalerate
2-dehydropantoate + NADPH + Hydrogen Ion => NADP + (R)-pantoate
(R)-2,3-Dihydroxy-isovalerate + Hydrogen Ion + NADPH => NADP + (R) 2,3-Dihydroxy-3-methylvalerate
(S)-2-Acetolactate <=> 3-Hydroxy-3-methyl-2-oxobutanoic acid